CYS1: pathway-derived functional interactions
Reactome functional interaction network. Organism: Homo sapiens.

- CYS1 is functionally linked, without direction, to [same complex, shared input] ARL3, UNC119B.